microRNA: hsa-miR-6757-5p
Species: Homo sapiens
Database: miRTarBase
Content: experimentally tested microRNA to target interactions; genes are those of the organism named

Weak evidence from HITS-CLIP, PMID 19536157 (1):
- SREK1 (splicing regulatory glutamic acid and lysine rich protein 1)

Weak evidence from HITS-CLIP, PMID 23313552 (3):
COX6A1, ANGEL1, COX6A1P2

Weak evidence from HITS-CLIP, PMID 23824327 (2):
COL27A1, MT1A

Weak evidence from HITS-CLIP, PMID 24906430 (1):
- ITGA11 (integrin subunit alpha 11)

Weak evidence from HITS-CLIP, PMID 27418678 (1):
ZNF587

Weak evidence from PAR-CLIP, PMID 20371350 (4):
INO80D, KLHL15, SLC7A5, LY6K

Weak evidence from PAR-CLIP, PMID 21572407 (2):
NR3C1, GOLGA7

Weak evidence from PAR-CLIP, PMID 22012620 (4):
- ETV6 (ETS variant transcription factor 6)
- MTRNR2L5 (MT-RNR2 like 5 (pseudogene))
- SOD2 (superoxide dismutase 2)
- SULT1B1 (sulfotransferase family 1B member 1)

Weak evidence from PAR-CLIP, PMID 22100165 (5):
CYRIB HDLBP STX7 TGFA ZNF491

Weak evidence from PAR-CLIP, PMID 22291592 (1):
- TMEM119 (transmembrane protein 119)

Weak evidence from PAR-CLIP, PMID 23446348 (3):
- MANEAL (mannosidase endo-alpha like)
- HOXD10 (homeobox D10)
- MAP7D1 (MAP7 domain containing 1)

Weak evidence from PAR-CLIP, PMID 23592263 (17):
ARID3A, CARM1, CRTAP, CYP4A11, CYP4A22, DAB2, EPHA2, FEM1A, ILK, KIAA1191, NCOR2, PLEKHG2, PPARA, SFT2D2, TMED10, TMEM63A, TSPYL4

Weak evidence from PAR-CLIP, PMID 26701625 (16):
AP3M1, ARPP19, BTG2, EIF5A, ING4, LMNB2, MAP2K7, MCL1, POLR2E, PTMS, RNF185, RPAP1, SMC1A, SPATA2, SRD5A3, ZMIZ1

Weak evidence from PAR-CLIP, PMID 27292025 (5):
SURF4, TMEM184B, EIF4H, DRG1, DCAF12
